SOCS3: innate immunity interactions
Curated in InnateDB. Organism: Homo sapiens.

- APP interacts with SOCS3 (physical association). protein array, PMID 21832049
- AXL interacts with SOCS3 (physical association). two hybrid, PMID 12470648
- CD33 interacts with SOCS3 (physical association). pull down, epithelial cell, embryonic kidney cell line, PMID 17008544
- CUL5 physically interacts with SOCS3 (physical interaction). anti tag coimmunoprecipitation, kidney cell line, PMID 15601820
- IL2RB physically interacts with SOCS3 (physical interaction). gst pull down, T cell, chronic lymphocytic leukemia cell, PMID 10373548; pull down, PMID 10373548
- JAK3 physically interacts with SOCS3 (physical interaction). coimmunoprecipitation, T cell, anaplastic large cell lymphoma cell, PMID 15385932
- MIR155 interacts with SOCS3 (transcriptional regulation; MIR155 rna, SOCS3 rna). enzymatic study, oligodendrocyte, glial cell line, PMID 23428672
- Phosphorylation of SOCS3 by Jak1 (phosphorylation; Jak1 as enzyme, SOCS3 as enzyme target). in-gel kinase assay, kidney cell line, PMID 10373548
- RNF7 physically interacts with SOCS3 (physical interaction). anti tag coimmunoprecipitation, kidney cell line, PMID 15601820
- SIGLEC7 interacts with SOCS3 (physical association). pull down, epithelial cell, embryonic kidney cell line, PMID 17138568; affinity chromatography technology, PMID 17138568
- SOCS2 physically interacts with SOCS3 (physical interaction). his pull down, kidney cell line, PMID 16199887
- SOCS3 interacts with CSF3R (physical association). anti bait coimmunoprecipitation, monocyte, histiocytic lymphoma cell, PMID 12133942
- SOCS3 interacts with ELAVL1 (physical association; SOCS3 rna). chromatin immunoprecipitation assay, epithelial cell, colorectal adenocarcinoma cell line, PMID 23686487
- SOCS3 interacts with MIR203 (transcriptional regulation; MIR203 rna, SOCS3 rna). enzymatic study, epithelial cell, embryonic kidney cell line, PMID 22917968
- SOCS3 physically interacts with JAK1 (physical interaction). gst pull down, T cell, chronic lymphocytic leukemia cell, PMID 10373548; coimmunoprecipitation, liver cancer cell, PMID 16459330; enzymatic study, PMID 10373548; pull down, PMID 10373548
- SOCS3 physically interacts with Jak1 (physical interaction). coimmunoprecipitation, kidney cell line, PMID 10373548
- SOCS3 physically interacts with MAP3K7 (physical interaction). anti tag coimmunoprecipitation, kidney cell line, PMID 16543409
- SOCS3 physically interacts with TFDP3 (physical interaction). anti tag coimmunoprecipitation, kidney cell line, PMID 18687693
- SOCS3 physically interacts with Tceb1 (physical interaction). gst pull down, kidney cell line, PMID 12783885; anti tag coimmunoprecipitation, kidney cell line, PMID 12783885
- STAT3 interacts with SOCS3 (physical association; SOCS3 dna). chromatin immunoprecipitation assay, epithelial cell, colorectal adenocarcinoma cell line, PMID 27801948
- TCEB1 physically interacts with SOCS3 (physical interaction). anti tag coimmunoprecipitation, kidney cell line, PMID 15601820; pull down, PMID 12783885
- TCEB2 physically interacts with SOCS3 (physical interaction). anti tag coimmunoprecipitation, kidney cell line, PMID 15601820
- TFDP1 physically interacts with SOCS3 (physical interaction). two hybrid, PMID 18687693; anti tag coimmunoprecipitation, kidney cell line, PMID 18687693
- TRAF6 physically interacts with SOCS3 (physical interaction). anti tag coimmunoprecipitation, kidney cell line, PMID 16543409